MNXR176789: RXN-4101.c

Reaction: 24-methylenecycloartanol (MNXM1108276) + a demethylated methyl acceptor (MNXM96057) = cycloeucalenol (MNXM3001) + Methylated-methyl-acceptors (MNXM730257)
Not balanced or not checked.
Compounds:
- 24-methylenecycloartanol (MNXM1108276; chebi:1307), C31H52O, charge 0, SMILES C=C(CC[C@@H](C)[C@H]1CC[C@@]2(C)[C@@H]3CC[C@H]4C(C)(C)[C@@H](O)CC[C@@]45C[C@@]35CC[C@]12C)C(C)C
- a demethylated methyl acceptor (MNXM96057; metacycM:Demethylated-methyl-acceptors), H4*, charge 0, SMILES [H][*]([H])([H])[H]
- cycloeucalenol (MNXM3001; chebi:16653), C30H50O, charge 0, SMILES C=C(CC[C@@H](C)[C@H]1CC[C@@]2(C)[C@@H]3CC[C@H]4[C@H](C)[C@@H](O)CC[C@@]45C[C@@]35CC[C@]12C)C(C)C
- Methylated-methyl-acceptors (MNXM730257; seedM:cpd27518), CH3*, charge 0, SMILES [*]C([H])([H])[H]
EC numbers: 2.1.1.-

The same reaction in each source database:
- ModelSEED rxn23887 (RXN-4101.c): 24-Methylenecycloartanol + Demethylated-methyl-acceptors = Cycloeucalenol + Methylated-methyl-acceptors
